Caption: (A)Schematic model showing the role of PKCδ in neurotoxin-induced neuronal apoptosis. Exposure to neurotoxins, such as MPP+, dieldrin, manganese and H2O2, induces early events of apoptosis including generation of reactive oxygen species (ROS), mitochondrial dysfunction, and release of cytochrome C into cytosol. The released cytosolic cytochrome C activates caspase-9, which subsequently activates caspase-3. Activated caspase-3 mediates proteolytic cleavage of PKCδ to produce an active PKCδ fragment. Proteolytic activation of PKCδ eventually contributes to cell death. The proteolytic activation of PKCδ can also regulate upstream the mitochondrial dependent caspase cascade by a positive feedback loop. (B). Schematic model for cell death and cell survival signaling pathway regulated by MLK3: Under growth factor sufficient conditions, PI3 kinase-AKT pathway remains active that leads to inhibition of GSK3β. AKT also phosphorylates MLK3 at Ser674 site and attenuates MLK3 kinase activity. The inhibition of MLK3 kinase activity prevents the activation of JNK, finally leading to cell survival. On the contrary, the proinflammatory cytokines, TNFα activates MLK3 probably via ceramide generation or by some unknown mechanism. The activation of MLK3 by its agonists leads to activation of JNK and finally leading to cell death.
Paper: Novel Cell Death Signaling Pathways in Neurotoxicity Models of Dopaminergic Degeneration: Relevance to Oxidative Stress and Neuroinflammation in Parkinson’s Disease. Anumantha Kanthasamy, et al. Neurotoxicology. ;31(5):555-561. PMC2888638, Figure 6
Pathway figure: PKCD in neurotoxin-induced neuronal apoptosis
